SynGO synapse annotation of Ap1g1
GO-CAM causal activity model. Organism: Mus musculus.
Rationale: From the text related to figure 2, "The co-localization of AP-1 with the pre-SV marker, synaptohysin, was tested by high-resolution 4Pi microscopy (Hell et al, 1994) and detected in control and σ1B-deficient neurons (Figure 2A). However, no or very little co-localization was observed between AP1 and the post-synaptic marker, Homer, both in WT and knockout boutons; thus supporting a predominantly pre-synaptic localization of AP-1 (Figure 2A)".. Experimental description: M&M: "Hippocampal cell culture. Primary hippocampal neurons were isolated from P0-P2 pups of wild type or AP1-σ1B-deficient mice, dissociated by trypsin digestion and plated on Poly-D-lysine-coated glass coverslips."
Gene products: Ap1g1

Annotated activities:
1. activity of Ap1g1 [cell-based assay, immunodetection assay, super-resolution microscopy: PMID 20203623]
   occurs in: presynapse (part of hippocampal formation) [PMID 20203623]